Pathway: D-alanine biosynthesis
Organism: Streptococcus pyogenes serotype M3 (strain SSI-1)

Class: Amino-acid biosynthesis

Sub-pathway: D-alanine from L-alanine
Step 1 of 1: Alanine racemase, gene alr (SPs0304), UniProt P0CZ57, EC 5.1.1.1
  L-alanine = D-alanine [RHEA:20249]
  Cofactors: pyridoxal 5'-phosphate
  Function: Catalyzes the interconversion of L-alanine and D-alanine. May also act on other amino acids.
  Evidence for the pathway: by sequence model
